Verapamil
Cricetulus griseus, Comparative Toxicogenomics Database, MeSH D014700

Effects on cell and tissue processes:
- Verapamil promotes the reaction [arsenite results in increased micronucleus organization], in CHO Cells (PMID 9057100)
